Norgestrel (JP19/USP/INN)
KEGG drug D00954
Also called: Ovrette (TN)

## Properties
Formula: C21H28O2
Exact mass: 312.2089
Mol weight: 312.44

## Efficacy
Contraceptive, Progesterone receptor agonist

## Targets
NR3C3 (PGR)

## Pathways of the targets
Oocyte meiosis (hsa04114)
Progesterone-mediated oocyte maturation (hsa04914)
Estrogen signaling pathway (hsa04915)

## Class
Hormonal agent
DG02004  Progesterone
DG01666  Progesterone receptor agonist

## Classification
Drug groups > Hormonal agent > DG02004  Progesterone
Drug groups > Hormonal agent > DG01666  Progesterone receptor agonist
Target-based classification of drugs > Nuclear receptors > Estrogen like receptors > 3-Ketosteroid receptor > NR3C3 (PGR)
Drugs listed in the Japanese Pharmacopoeia > Chemicals

## Comment
Progestin
Same as: C08153
Product (mixture): D04463<JP/US>

## Cross-references
CAS: 6533-00-2
PubChem: 7848017
ChEBI: 7630
PDB-CCD: NOG[PDBj]
LigandBox: D00954
J-GLOBAL: J369.045H J448.987J
